2-deoxy-D-ribose 1-phosphate degradation in Mesoplasma florum (strain ATCC 33453 / NBRC 100688 / NCTC 11704 / L1) (Acholeplasma florum)

Class: Carbohydrate degradation

Sub-pathway: D-glyceraldehyde 3-phosphate and acetaldehyde from 2-deoxy-alpha-D-ribose 1-phosphate
Step 2 of 2: Deoxyribose-phosphate aldolase 1, gene deoC1 (Mfl121), UniProt Q6F1Z6, EC 4.1.2.4
  2-deoxy-D-ribose 5-phosphate = D-glyceraldehyde 3-phosphate + acetaldehyde [RHEA:12821]
  Location: Cytoplasm
  Evidence for the pathway: by sequence model
Step 2 of 2: Deoxyribose-phosphate aldolase 2, gene deoC2 (Mfl639), UniProt Q6F0H8, EC 4.1.2.4
  2-deoxy-D-ribose 5-phosphate = D-glyceraldehyde 3-phosphate + acetaldehyde [RHEA:12821]
  Location: Cytoplasm
  Evidence for the pathway: by sequence model
